Organism: Arabidopsis thaliana
Source: AraCyc 15.0

Steps:
1. 4-hydroxybenzoate + all-trans-nonaprenyl diphosphate => 3-nonaprenyl-4-hydroxybenzoate + diphosphate (EC 2.5.1.39)
   enzyme: 4-hydroxybenzoate polyprenyl diphosphate transferase, encoded by PPT1 (AT4G23660.3); evidence: experimental, PMID 15604701
2. 3-nonaprenyl-4-hydroxybenzoate + oxygen + NADPH + H+ => 3,4-dihydroxy-5-all-trans-nonaprenylbenzoate + H2O + NADP+ (EC 1.14.13)
   no enzyme is linked to this step in the database
3. S-adenosyl-L-methionine + 3,4-dihydroxy-5-all-trans-nonaprenylbenzoate => H+ + 3-methoxy-4-hydroxy-5-all-trans-nonaprenylbenzoate + S-adenosyl-L-homocysteine (EC 2.1.1.114)
   enzyme: polyprenyldihydroxybenzoate methyltransferase, encoded by AT1G66680.1; evidence: computational
4. H+ + 3-methoxy-4-hydroxy-5-all-trans-nonaprenylbenzoate => 2-methoxy-6-(all-trans-nonaprenyl)phenol + CO2 (EC 4.1.1)
   no enzyme is linked to this step in the database
5. 2-methoxy-6-(all-trans-nonaprenyl)phenol + oxygen + a reduced electron acceptor => 2-methoxy-6-all trans-nonaprenyl-2-methoxy-1,4-benzoquinol + H2O + an oxidized electron acceptor (EC 1.14.18)
   no enzyme is linked to this step in the database
6. S-adenosyl-L-methionine + 2-methoxy-6-all trans-nonaprenyl-2-methoxy-1,4-benzoquinol => H+ + 6-methoxy-3-methyl-2-all-trans-nonaprenyl-1,4-benzoquinol + S-adenosyl-L-homocysteine (EC 2.1.1.201)
   no enzyme is linked to this step in the database
7. 6-methoxy-3-methyl-2-all-trans-nonaprenyl-1,4-benzoquinol + oxygen + a reduced electron acceptor => 3-demethylubiquinol-9 + H2O + an oxidized electron acceptor (EC 1.14.99)
   no enzyme is linked to this step in the database
8. S-adenosyl-L-methionine + 3-demethylubiquinol-9 => H+ + ubiquinol-9 + S-adenosyl-L-homocysteine (EC 2.1.1.64)
   enzyme: 3-demethylubiquinone-9 3-O-methyltransferase, encoded by AT1G66680.1; evidence: computational

Genes (2): PPT1, AR401

Pathway name: ubiquinol-9 biosynthesis (eukaryotic)

Identifier: PWY-5871
Synonyms: Q9 biosynthesis; ubiquinone-9 biosynthesis (eukaryotic)
Pathway class: Ubiquinol Biosynthesis
Evidence: experimental
References: PMID 4338233, 4378394, 15784989, 12437513

Summary:
General Information:

In plants, the major prenylquinones are plastoquinone and ubiquinone. Although both prenylquinones share the structural feature of the trans-polyprenyl tail attached to a benzoquinone skeleton, their subcellular localization and biochemical roles are distinct. Ubiquinone exists in the inner membrane of the mitochondrion, and transfers electrons from the NADH dehydrogenase complex to the cytochrome b-c1 complex in the respiratory chain reaction (see aerobic respiration I (cytochrome c)). In addition to their function in electron transfer, both plasto- and ubiquinone, in reduced form, are involved in antioxidant activity [PMID 2352956, 7503545]. Although ubiquinone-9 is known to be synthesized in Arabidopsis very little is known concerning the different biosynthetic steps involved.

The pathway presented here is based on a eukaryotic ubiquinone-9 biosynthesis pathway that has been studied in other organisms.

General Background

Ubiquinone (also known as coenzyme Q) is an isoprenoid quinone that functions as an electron carrier in membranes. In eukaryotes ubiquinone is found mostly within the inner mitochondrial membrane, where it functions in respiratory electron transport, transferring two electrons from either complex I (NADH dehydrogenase) or complex II (succinate-ubiquinone reductase) to complex III (bc1 complex). The quinone nucleus of ubiquinone is derived directly from 4-hydroxybenzoate, while the isoprenoid subunits of the polyisoprenoid tail are synthesized via the methylerythritol phosphate pathway I, which feeds isoprene units into the Polyprenyl Biosynthesis pathways.

The number of isoprenoid subunits in the ubiquinone side chain vary in different species. For example, Saccharomyces cerevisiae has 6 such subunits, Escherichia coli has 8, rat and mouse have 9, and Homo sapiens has 10. The ubiquinones are often named according to the number of carbons in the side chain (e.g. ubi-30) or the number of isoprenoid subunits (e.g. Q-10).

Following addition of the polyprenyl tail, the product (4-hydroxy-3-polyprenylbenzoate), is processed in three steps, namely decarboxylation, oxidation, and methylation. The prokaryotic and eukaryotic pathways differ in the order of these steps: in eukaryotes the compound is oxidized and methylated prior to decarboxylation; in prokaryotes the compound is first decarboxylated, followed by oxidation and methylation.

The ubiquinone biosynthesis pathway has been elucidated primarily by the use of mutant strains that accumulate pathway intermediates; some of the enzymes in this pathway have not been biochemically characterized.

About This Pathway

ubiquinone-9 (Q-9) has been reported in different types of eukaryotic organisms.

It is the only quinone found in many animals, including the common mammals mouse (Mus musculus) and rat (Rattus norvegicus), the fish Sander vitreus (walleye), the worm Caenorhabditis elegans [PMID 17482885], and certain insects, such as the house fly (Musca domestica) and the cabbage white butterfly Pieris rapae [PMID 13673033].

Q-9 is also synthesized by several fungal species. It has been found in the Basidiomycota species Puccinia coronata, Pucciniastrum boehmeriae and Melampsora epitea, and the Ascomycota species Cyberlindnera jadinii [PMID 13673033] and Yarrowia lipolytica [PMID 3983092]. A recent study of the distribution of quinones in fungi belonging to the Eurotiales, Onygenales, and related genera, found that organisms belonging to the genus Thermoascus and Ascosphaera, as well as members of the Arthrodermataceae family, contain Q-9 [PMID 10768477].

In addition, Q-9 is found in plants, including Arabidopsis thaliana [PMID 12437513, 15784989] and in algae, including at least green algae (Cladophora) and brown algae [PMID 13673033].

For discussion of prokaryotic ubiquinone-9 biosynthesis, see the corresponding ubiquinone-9 biosynthesis (prokaryotic) pathway in MetaCyc.
